Organism: Metarhizium anisopliae E6
Core enzymes: HR-PKS

Genes, in cluster order
- Ba17a (MANI_025650; KFG78606.1; 2971 aa, -): polyketide synthase Ba17a
- Ba19b (MANI_002819; KFG78607.1; 367 aa, +): hypothetical protein Ba19b

References: PMID 33991663, doi:10.1016/j.fgb.2021.103568

The cluster makes BAA/BAB (FunBGCs FBGC00316).